Aconitate hydratase 2 (acnB, PA1787); also called Aconitase, Citrate hydro-lyase

Organism: Pseudomonas aeruginosa PAO1
General function: Involved in metabolic process
Specific function: Citrate = isocitrate

Pathways:
Citrate cycle (TCA cycle) (pae00020); Glyoxylate and dicarboxylate metabolism (pae00630); Metabolic pathways (pae01100); Microbial metabolism in diverse environments (pae01120); Propanoate metabolism (pae00640); Reductive carboxylate cycle (CO2 fixation) (pae00720)

Gene Ontology:
Function: 4 iron, 4 sulfur cluster binding; aconitate hydratase activity; binding; carbon-oxygen lyase activity; catalytic activity; hydro-lyase activity; iron-sulfur cluster binding; lyase activity; metal cluster binding; protein binding
Process: acetyl-CoA catabolic process; acetyl-CoA metabolic process; cellular metabolic process; coenzyme metabolic process; cofactor metabolic process; metabolic process; tricarboxylic acid cycle